Pathway figure: STEAP1 protein structure, biological function, and possible carcinogenic regulatory pathway
Paper: The Role of STEAP1 in Prostate Cancer: Implications for Diagnosis and Therapeutic Strategies. Lingling Zhang, et al. Biomedicines. 2025 Apr;13(4). PMC12024770, F1
Candidate Homo sapiens genes, from OCR of the figure and alias matching: FOXO1, EIF4E, STAT3, JAK2, NACA2

Caption: STEAP1 protein structure, biological function, and possible carcinogenic regulatory pathway. TMD: transmembrane domain; DHT: dihydrotestosterone; ROS: reactive oxygen species; AKT/FOXO1: protein kinase B/forkhead box protein O1; EMT: epithelial–mesenchymal transition; EIF4E: eukaryotic initiation factor 4E; JAK2/STAT3: Janus kinase 2/signal transducer and activator of transcription 3; NRF2: nuclear erythroid 2-related factor
